MNXR119992: Kdo2-lipid A phosphoethanolamine 7''-transferase

Reaction: alpha-Kdo-(2->4)-alpha-Kdo-(2->6)-lipid A (E. coli) + a phosphatidylethanolamine = 7-O-[2-aminoethoxy(hydroxy)phosphoryl]-alpha-D-Kdo-(2->4)-alpha-D-Kdo-(2->6)-lipid A + a 1,2-diacyl-sn-glycerol
Mass and charge balanced.
Compounds:
- alpha-Kdo-(2->4)-alpha-Kdo-(2->6)-lipid A (E. coli) (MNXM730505; chebi:58540), C110H196N2O39P2, charge -6, SMILES CCCCCCCCCCCCCC(=O)O[C@H](CCCCCCCCCCC)CC(=O)O[C@@H]1[C@@H](NC(=O)C[C@@H](CCCCCCCCCCC)OC(=O)CCCCCCCCCCC)[C@H](OC[C@H]2O[C@H](OP(=O)([O-])[O-])[C@H](NC(=O)C[C@H](O)CCCCCCCCCCC)[C@@H](OC(=O)C[C@H](O)CCCCCCCCCCC)[C@@H]2O)O[C@H](CO[C@]2(C(=O)[O-])C[C@@H](O[C@]3(C(=O)[O-])C[C@@H](O)[C@@H](O)[C@@H]([C@H](O)CO)O3)[C@@H](O)[C@@H]([C@H](O)CO)O2)[C@H]1OP(=O)([O-])[O-]
- a phosphatidylethanolamine (MNXM734020; metacycM:L-1-PHOSPHATIDYL-ETHANOLAMINE), C7H12NO8P*2, charge 0, SMILES [*]C(=O)OC[C@H](COP(=O)([O-])OCC[NH3+])OC([*])=O
- 7-O-[2-aminoethoxy(hydroxy)phosphoryl]-alpha-D-Kdo-(2->4)-alpha-D-Kdo-(2->6)-lipid A (MNXM731247; metacycM:CPD-11653), C112H202N3O42P3, charge -6, SMILES CCCCCCCCCCCCCC(=O)O[C@H](CCCCCCCCCCC)CC(=O)O[C@@H]1[C@@H](NC(=O)C[C@@H](CCCCCCCCCCC)OC(=O)CCCCCCCCCCC)[C@H](OC[C@H]2O[C@H](OP(=O)([O-])[O-])[C@H](NC(=O)C[C@H](O)CCCCCCCCCCC)[C@@H](OC(=O)C[C@H](O)CCCCCCCCCCC)[C@@H]2O)O[C@H](CO[C@@]2(C(=O)[O-])C[C@@H](O[C@]3(C(=O)[O-])C[C@@H](O)[C@@H](O)[C@@H]([C@@H](CO)OP(=O)([O-])OCC[NH3+])O3)[C@@H](O)[C@@H]([C@H](O)CO)O2)[C@H]1OP(=O)([O-])[O-]
- a 1,2-diacyl-sn-glycerol (MNXM738562; metacycM:DIACYLGLYCEROL), C5H6O5*2, charge 0, SMILES [*]C(=O)OC[C@H](CO)OC([*])=O
EC numbers: 2.7.8.42 (Kdo2-lipid A phosphoethanolamine 7''-transferase)

The same reaction in each source database:
- MetaCyc RXN-16286: a phosphatidylethanolamine + alpha-D-Kdo-(2->4)-alpha-D-Kdo-(2->6)-lipid A (E. coli) => a 1,2-diacyl-sn-glycerol + 7-O-[2-aminoethoxy(hydroxy)phosphoryl]-alpha-D-Kdo-(2->4)-alpha-D-Kdo-(2->6)-lipid A
